Peptidoglycan biosynthesis in Helicobacter pylori (strain HPAG1)

Class: Cell wall biogenesis

Member: D-alanine--D-alanine ligase, gene ddl (HPAG1_0722), UniProt Q1CTD3, EC 6.3.2.4
  2 D-alanine + ATP = D-alanyl-D-alanine + ADP + phosphate + H(+) [RHEA:11224]
  Cofactors: Mg(2+), Mn(2+)
  Location: Cytoplasm
  Function: Cell wall formation.
  Evidence for the pathway: by sequence model
Member: Phospho-N-acetylmuramoyl-pentapeptide-transferase, gene mraY (HPAG1_0469), UniProt Q1CU36, EC 2.7.8.13
  UDP-N-acetyl-alpha-D-muramoyl-L-alanyl-gamma-D-glutamyl-meso-2,6-diaminopimeloyl-D-alanyl-D-alanine + di-trans,octa-cis-undecaprenyl phosphate = di-trans,octa-cis-undecaprenyl diphospho-N-acetyl-alpha-D-muramoyl-L-alanyl-D-glutamyl-meso-2,6-diaminopimeloyl-D-alanyl-D-alanine + UMP [RHEA:28386]
  Cofactors: Mg(2+)
  Location: Cell inner membrane; Multi-pass membrane protein
  Function: Catalyzes the initial step of the lipid cycle reactions in the biosynthesis of the cell wall peptidoglycan: transfers peptidoglycan precursor phospho-MurNAc-pentapeptide from UDP-MurNAc-pentapeptide onto the lipid carrier undecaprenyl phosphate, yielding undecaprenyl-pyrophosphoryl-MurNAc-pentapeptide, known as lipid I.
  Evidence for the pathway: by sequence model
Member: UDP-N-acetylglucosamine 1-carboxyvinyltransferase, gene murA (HPAG1_0633), UniProt Q1CTM2, EC 2.5.1.7
  phosphoenolpyruvate + UDP-N-acetyl-alpha-D-glucosamine = UDP-N-acetyl-3-O-(1-carboxyvinyl)-alpha-D-glucosamine + phosphate [RHEA:18681]
  Location: Cytoplasm
  Function: Cell wall formation. Adds enolpyruvyl to UDP-N-acetylglucosamine.
  Evidence for the pathway: by sequence model
Member: UDP-N-acetylmuramate--L-alanine ligase, gene murC (HPAG1_0606), UniProt Q1CTP9, EC 6.3.2.8
  UDP-N-acetyl-alpha-D-muramate + L-alanine + ATP = UDP-N-acetyl-alpha-D-muramoyl-L-alanine + ADP + phosphate + H(+) [RHEA:23372]
  Location: Cytoplasm
  Evidence for the pathway: by sequence model
Member: UDP-N-acetylmuramoylalanine--D-glutamate ligase, gene murD (HPAG1_0470), UniProt Q1CU35, EC 6.3.2.9
  UDP-N-acetyl-alpha-D-muramoyl-L-alanine + D-glutamate + ATP = UDP-N-acetyl-alpha-D-muramoyl-L-alanyl-D-glutamate + ADP + phosphate + H(+) [RHEA:16429]
  Location: Cytoplasm
  Evidence for the pathway: by sequence model
Member: UDP-N-acetylglucosamine--N-acetylmuramyl-(pentapeptide) pyrophosphoryl-undecaprenol N-acetylglucosamine transferase, gene murG (HPAG1_1094), UniProt Q1CSB1, EC 2.4.1.227
  di-trans,octa-cis-undecaprenyl diphospho-N-acetyl-alpha-D-muramoyl-L-alanyl-D-glutamyl-meso-2,6-diaminopimeloyl-D-alanyl-D-alanine + UDP-N-acetyl-alpha-D-glucosamine = di-trans,octa-cis-undecaprenyl diphospho-[N-acetyl-alpha-D-glucosaminyl-(1->4)]-N-acetyl-alpha-D-muramoyl-L-alanyl-D-glutamyl-meso-2,6-diaminopimeloyl-D-alanyl-D-alanine + UDP + H(+) [RHEA:31227]
  Location: Cell inner membrane; Peripheral membrane protein; Cytoplasmic side
  Evidence for the pathway: by sequence model
Member: Glutamate racemase, gene murI (HPAG1_0527), UniProt Q1CTX8, EC 5.1.1.3
  L-glutamate = D-glutamate [RHEA:12813]
  Function: Provides the (R)-glutamate required for cell wall biosynthesis.
  Evidence for the pathway: by sequence model
